Category: Sensory Neuropathy, Hereditary
Organism: Homo sapiens
Source: DisGeNet, disease

Members (4):
DNMT1, NGF, NTRK1, RETREG1